Pathway: L-histidine degradation into L-glutamate
Organism: Xenopus tropicalis (Western clawed frog) (Silurana tropicalis)

Class: Amino-acid degradation

Sub-pathway: N-formimidoyl-L-glutamate from L-histidine
Step 3 of 3: Probable imidazolonepropionase, gene amdhd1, UniProt Q68EP2, EC 3.5.2.7
  4-imidazolone-5-propanoate + H2O = N-formimidoyl-L-glutamate [RHEA:23660]
  Cofactors: Zn(2+), Fe(3+)
